Organism: Homo sapiens
Category: Drug Action

## Compounds and other labels in the diagram
Chlorthalidone

Pathway: Chlorthalidone Drug Metabolism Action Pathway (SMP0142770, PW144438)